3-O-(alpha-L-fucosyl)-L-seryl-[EGF-like domain protein] (cpd43246) in ModelSEED biochemistry

Formed in:
- GDP-beta-L-fucose + L-seryl-[EGF-like domain protein] <=> GDP + H+ + 3-O-(alpha-L-fucosyl)-L-seryl-[EGF-like domain protein] (rxn56942)
Consumed in:
- UDP-N-acetylglucosamine + 3-O-(alpha-L-fucosyl)-L-seryl-[EGF-like domain protein] <=> UDP + H+ + 3-O-(N-acetyl-beta-D-glucosaminyl-(1->3)-alpha-L-fucosyl)-L-seryl-[EGF-like domain protein] (rxn56937)